MNXR178929: TRANS-RXNAVI-26524.ce.brachyexp.IDOSE_IDOSE

Reaction: PMF [side 1] + D-idopyranose [side 1] = PMF [side 2] + D-idopyranose [side 2]
Mass and charge balanced. Transport between compartments.
Compounds:
- PMF (MNXM01; mnx:PMF), H, charge 1, SMILES [H+]
- D-idopyranose (MNXM57103; chebi:155878), C6H12O6, charge 0, SMILES OC[C@H]1OC(O)[C@@H](O)[C@H](O)[C@H]1O

The same reaction in each source database:
- ModelSEED rxn29644 (TRANS-RXNAVI-26524.ce.brachyexp.IDOSE_IDOSE): H+ [outside] + D-Idose [outside] = H+ [inside] + D-Idose [inside]
